Reaction: all-trans-4,4'-diapolycopene + 2 a reduced two electron carrier + 2 O2 = all-trans-4,4'-diapolycopen-4-al + 2 Acceptor + 3 H2O
Not balanced or not checked.
Compounds:
- all-trans-4,4'-diapolycopene (MNXM1810; chebi:62449), C30H40, charge 0, SMILES CC(C)=C/C=C/C(C)=C/C=C/C(C)=C/C=C/C=C(C)/C=C/C=C(C)/C=C/C=C(C)C
- a reduced two electron carrier (MNXM36; metacycM:Donor-H2), H4*, charge 0, SMILES [H][*]([H])([H])[H]
- O2 (MNXM735438; chebi:15379), O2, charge 0, SMILES O=O
- all-trans-4,4'-diapolycopen-4-al (MNXM745537; chebi:138599), C30H38O, charge 0, SMILES CC(C)=C/C=C/C(C)=C/C=C/C(C)=C/C=C/C=C(C)/C=C/C=C(C)/C=C/C=C(\C)C=O
- Acceptor (MNXM8975; keggC:C00028)
- H2O (WATER; mnx:WATER), H2O, charge 0, SMILES [H]O[H]

The same reaction in each source database:
- MetaCyc: all-trans-4,4'-diapolycopene + 2 a reduced two electron carrier + 2 dioxygen => 4,4'-diapolycopene-4-al + 2 an oxidized electron carrier + 3 H2O
- ModelSEED: 2 O2 + 4,4'-Diapolycopene + 2 Donor-H2 = 3 H2O + 2 Acceptor + 4,4'-diapolycopene-4-al

Names: diapolycopene oxygenase
EC numbers: 1.14.99.44 (diapolycopene oxygenase)
Source identifiers: MetaCyc RXN-18985, ModelSEED rxn44110
MetaNetX MNXR185542
